Left side:
- sn-glycerol 3-phosphate [sn-glycerol 3-phosphate(2−)]: CHEBI:57597; formula C3H7O6P, charge -2; SMILES O=P([O-])([O-])OC[C@H](O)CO
- octadecanoyl-CoA [stearoyl-CoA(4−)]: CHEBI:57394; formula C39H66N7O17P3S, charge -4; SMILES CCCCCCCCCCCCCCCCCC(=O)SCCNC(=O)CCNC(=O)[C@H](O)C(C)(C)COP(=O)([O-])OP(=O)([O-])OC[C@H]1O[C@@H](n2cnc3c(N)ncnc32)[C@H](O)[C@@H]1OP(=O)([O-])[O-]
Right side:
- 1-octadecanoyl-sn-glycero-3-phosphate [1-stearoyl-sn-glycero-3-phosphate(2−)]: CHEBI:74565; formula C21H41O7P, charge -2; SMILES CCCCCCCCCCCCCCCCCC(=O)OC[C@@H](O)COP(=O)([O-])[O-]
- CoA [coenzyme A(4−)]: CHEBI:57287; formula C21H32N7O16P3S, charge -4; SMILES CC(C)(COP(=O)([O-])OP(=O)([O-])OC[C@H]1O[C@@H](n2cnc3c(N)ncnc32)[C@H](O)[C@@H]1OP(=O)([O-])[O-])[C@@H](O)C(=O)NCCC(=O)NCCS
Reaction SMILES (left to right): O=P([O-])([O-])OC[C@H](O)CO.CCCCCCCCCCCCCCCCCC(=O)SCCNC(=O)CCNC(=O)[C@H](O)C(C)(C)COP(=O)([O-])OP(=O)([O-])OC[C@H]1O[C@@H](N2C=NC3=C2N=CN=C3N)[C@H](O)[C@@H]1OP(=O)([O-])[O-]>>CCCCCCCCCCCCCCCCCC(=O)OC[C@@H](O)COP(=O)([O-])[O-].CC(C)(COP(=O)([O-])OP(=O)([O-])OC[C@H]1O[C@@H](N2C=NC3=C2N=CN=C3N)[C@H](O)[C@@H]1OP(=O)([O-])[O-])[C@@H](O)C(=O)NCCC(=O)NCCS
Status: approved, chemically balanced.

Enzymes curated in Swiss-Prot (11 proteins, 7 organisms):
- Homo sapiens (Human): GPAT4, Glycerol-3-phosphate acyltransferase 4 (Q86UL3; physiological direction left-to-right; experimental; PMID:18238778); GPAM, Glycerol-3-phosphate acyltransferase 1, mitochondrial (Q9HCL2; physiological direction left-to-right; experimental; PMID:18238778)
- Saccharomyces cerevisiae (strain ATCC 204508 / S288c) (Baker's yeast): SCT1, Glycerol-3-phosphate O-acyltransferase 1 (P32784; physiological direction left-to-right; experimental; PMID:11544256); GPT2, Glycerol-3-phosphate O-acyltransferase 2 (P36148; physiological direction left-to-right; experimental; PMID:11544256)
- Bos taurus (Bovine): GPAT4, Glycerol-3-phosphate acyltransferase 4 (A3FPG8; physiological direction left-to-right; by similarity); GPAM, Glycerol-3-phosphate acyltransferase 1, mitochondrial (Q5GJ77; physiological direction left-to-right; by similarity)
- Mus musculus (Mouse): Gpam, Glycerol-3-phosphate acyltransferase 1, mitochondrial (Q61586; physiological direction left-to-right; by similarity); Gpat4, Glycerol-3-phosphate acyltransferase 4 (Q8K2C8; physiological direction left-to-right; by similarity)
- Pongo abelii (Sumatran orangutan) (Pongo pygmaeus abelii): GPAT4, Glycerol-3-phosphate acyltransferase 4 (Q5R6J7; physiological direction left-to-right; by similarity)
- Rattus norvegicus (Rat): Gpam, Glycerol-3-phosphate acyltransferase 1, mitochondrial (P97564; physiological direction left-to-right; by similarity)
- Sus scrofa (Pig): GPAM, Glycerol-3-phosphate acyltransferase 1, mitochondrial (F1S5L4; physiological direction left-to-right; by similarity)

Literature: PMID:18238778, PMID:11544256

These participants make up RHEA:37195: sn-glycerol 3-phosphate + octadecanoyl-CoA = 1-octadecanoyl-sn-glycero-3-phosphate + CoA
Gene Ontology function: GO:0004366 glycerol-3-phosphate O-acyltransferase activity
Specific form of: sn-glycerol 3-phosphate + an acyl-CoA = a 1-acyl-sn-glycero-3-phosphate + CoA (RHEA:15325)
